Regulated entity: ACSL1
Type: protein
Organism: Homo sapiens
Identifier: P33121
Protein name: Long-chain-fatty-acid--CoA ligase 1

Curated causal relations that act on it:
- PPARA (Peroxisome proliferator-activated receptor alpha) increases the expression of ACSL1 by transcriptional regulation (indirect).
  Evidence (PMID 17150915; Homo sapiens, Caki-1 cell): To investigate the intimate function of PPARalpha in the kidney, we analyzed the target gene expression in human metastatic renal cell carcinoma cell line, Caki-1, using small interfering RNA (siRNA) against PPARalpha and real-time RT-PCR methods. We found that some selected genes (long-chain fatty-acid-CoA ligase (FACL1), carnitine palmitoyltransferase 1A (CPT1A), adipose differentiation-related protein (ADRP) and aquaporin 3 (AQP3)) were down-regulated by PPARalpha siRNA.